4-methylphenyl adenosylcobamide biosynthesis from adenosylcobinamide-GDP (MetaCyc pathway; reactions matched in BKMS-react)

- nicotinate D-ribonucleotide:phenol phospho-D-ribosyltransferase (EC 2.4.2.55): beta-nicotinate D-ribonucleotide + 4-cresol = nicotinate + 4-methylphenyl 5-phospho-alpha-D-ribofuranoside
   note: natural substrates, nucleotide
   ids: MetaCyc RXN-16790; BRENDA BS421917
- adenosylcobinamide-GDP ribazoletransferase (EC 2.7.8.26) [Escherichia coli K-12 cobS]: adenosylcobinamide-GDP + 4-methylphenyl ribotide phosphate = 4-methylphenyl-Cobeta-adenosylcobamide 5'-phosphate + GMP + H+
   note: natural substrates
   ids: MetaCyc RXN-19297
- adenosylcobalamin/alpha-ribazole phosphatase (EC 3.1.3.73) [Escherichia coli K-12 cobC]: 4-methylphenyl-Cobeta-adenosylcobamide 5'-phosphate + H2O = 4-methylphenyl-Cobeta-adenosylcobamide + phosphate
   note: natural substrates
   ids: MetaCyc RXN-19314
Gene names in square brackets are Swiss-Prot proteins with that EC number.